Reaction class: C1b-C2a:O2b-*:C1b-C2b; C1b-C2b:*-*:C1b+C4a-C2a+C4a
KEGG reaction class RC02189 (atom-type changes at the reaction centre, the different atoms and the matched atoms)

## Substrate-product pairs
- Acrolein / Aldophosphamide
- Acrolein / Aldoifosfamide

## Reactions
- Aldophosphamide <=> Phosphoramide mustard + Acrolein (R08279)
- Aldoifosfamide <=> Isophosphoramide mustard + Acrolein (R08289)

## Pathways
- Drug metabolism - cytochrome P450 (rn00982)
